Target: CYLD
Organism: Homo sapiens
Identifier: Q9NQC7
Protein name: Ubiquitin carboxyl-terminal hydrolase CYLD

Regulation collected from pathway and interaction resources:
- IKBKG (NF-kappa-B essential modulator) acts on CYLD [BioGRID, HINT, HPRD, InnateDB, Lit-BM-17, REACH, SPIKE; PMID 12917689, 12917690, 16627981, 12917691, 15341735, 15870263, 30561431, 31366726, 34610306, 21988832, 22990857, 26802121, 21480003]
- IKBKE (Inhibitor of nuclear factor kappa-B kinase subunit epsilon) inhibits CYLD [HINT, InnateDB, KEGG, REACH, RLIMS-P, SIGNOR, SPIKE, Sparser, iPTMnet; PMID 18636086, 19481526, 29755980, 19287453, 20863366, 23333767, 27844253, 30791439, 34177595]
- IKBKB (Inhibitor of nuclear factor kappa-B kinase subunit beta) inhibits (majority of sources) or activates CYLD [PhosphoSite, REACH, SIGNOR, Sparser, iPTMnet; PMID 15870263, 34610306, 19481526, 20347313, 24614225]
- CHUK (Inhibitor of nuclear factor kappa-B kinase subunit alpha) activates (majority of sources) or inhibits CYLD [REACH, SIGNOR, Sparser, iPTMnet; PMID 19481526, 20347313, 24614225]
- TBK1 (Serine/threonine-protein kinase TBK1) acts on CYLD [HINT, InnateDB, REACH, RLIMS-P, SPIKE, Sparser; PMID 18636086, 29755980]
- CAMK2A (Calcium/calmodulin-dependent protein kinase type II subunit alpha) activates CYLD [PhosphoSite, SIGNOR, iPTMnet; PMID 24614225]
- CAMK2B (Calcium/calmodulin-dependent protein kinase type II subunit beta) activates CYLD [SIGNOR, iPTMnet; PMID 24614225]
- CHUK+IKBKB+IKBKG complex inhibits CYLD [SIGNOR; PMID 15870263]
- TRIM47 (E3 ubiquitin-protein ligase TRIM47) inhibits CYLD [SIGNOR; PMID 29291351]
- Signalling regulators without a cited paper, each inhibits CYLD: CASP8 [KEGG]
- Signalling regulators without a cited paper, each activates CYLD: SPATA2L [KEGG]
- LEF1 (Lymphoid enhancer-binding factor 1) represses transcription of CYLD [ExTRI, NTNU.Curated, Pavlidis2021, TRRUST, DoRothEA confidence D; PMID 22157808, 24577083]
- FOXP3 (Forkhead box protein P3) regulates transcription of CYLD [HTRIdb; PMID 20554955]
- GLI1 (Transcription activator GLI1) represses transcription of CYLD [ExTRI, NTNU.Curated; PMID 21577203]
- SRF (Serum response factor) induces transcription of CYLD [ExTRI, NTNU.Curated; PMID 21573132]
- hsa-miR-362-5p targets the mRNA of CYLD [miRTarBase; PMID 24495516, 25449782, 25909817, 26893711]
- hsa-miR-181b-5p targets the mRNA of CYLD [miRTarBase, ncRDeathDB; PMID 20797623, 27189061, 25550803]
- hsa-miR-130b-3p targets the mRNA of CYLD [miRTarBase; PMID 26711782]
- hsa-miR-135b-5p targets the mRNA of CYLD [miRTarBase; PMID 33990540]
- hsa-miR-182-5p targets the mRNA of CYLD [miRTarBase; PMID 23006329]
- hsa-miR-500;hsa-miR-500*;hsa-miR-500a* targets the mRNA of CYLD [ncRDeathDB; PMID 25595906]
- hsa-miR-500;hsa-miR-500a targets the mRNA of CYLD [miRTarBase, ncRDeathDB; PMID 25595906]
- hsa-miR-500b-3p targets the mRNA of CYLD [ncRDeathDB; PMID 25595906]
- hsa-miR-500b-5p targets the mRNA of CYLD [ncRDeathDB; PMID 25595906]
- Phosphorylation at Ser362 by CAMK2B [SIGNOR; PMID 24614225]; CAMK2A [PhosphoSite, SIGNOR; PMID 24614225]
- Phosphorylation at Ser418 by IKBKE [REACH, RLIMS-P, SIGNOR, Sparser; PMID 19287453, 19481526, 20863366, 23333767, 27844253, 29755980, 30791439, 34177595]; CHUK [REACH, SIGNOR, Sparser; PMID 19481526, 20347313, 21480003, 24614225, 15870263]; IKBKG [REACH, SIGNOR, Sparser; PMID 19481526, 20347313, 21480003, 24614225, 15870263]; IKBKB [PhosphoSite, REACH, SIGNOR, Sparser; PMID 15870263, 19481526, 20347313, 24614225]; CAMK2B [SIGNOR; PMID 24614225]; CAMK2A [PhosphoSite]
- Phosphorylation at Ser422 by IKBKB [PhosphoSite, SIGNOR; PMID 24614225]; CHUK [SIGNOR; PMID 24614225]
- Phosphorylation at Ser432 by IKBKB [PhosphoSite, SIGNOR; PMID 24614225]; CHUK [SIGNOR; PMID 24614225]
- Phosphorylation at Ser436 by IKBKB [PhosphoSite, SIGNOR; PMID 24614225]; CHUK [SIGNOR; PMID 24614225]
- Phosphorylation at Ser439 by IKBKB [PhosphoSite, SIGNOR; PMID 24614225]; CHUK [SIGNOR; PMID 24614225]
- Phosphorylation at Ser441 by IKBKB [PhosphoSite, SIGNOR; PMID 24614225]; CHUK [SIGNOR; PMID 24614225]
- Phosphorylation at Ser444 by IKBKB [PhosphoSite, SIGNOR; PMID 24614225]; CHUK [SIGNOR; PMID 24614225]
- Phosphorylation at Ser772 by CAMK2B [SIGNOR; PMID 24614225]; CAMK2A [PhosphoSite, SIGNOR; PMID 24614225]
- Binding partners, no direction known: CYLD [BioGRID, HINT, NetPath; PMID 28187457, 28881612, 18313383, 27591049, 34610306, 18382763]; MAVS [HINT, InnateDB, SPIKE; PMID 18467330, 18636086]; SQSTM1 [KEGG, NetPath; PMID 18382763]; TRAIP [CancerCellMap, HPRD, Lit-BM-17; PMID 14676304]; TRPA1 [InnateDB, TRIP; PMID 16500080]; TUBA1A [HINT, SPIKE; PMID 18222923, 19893491]; UBC [BioGRID, HINT; PMID 17851586, 32185393, 33390248, 19373254, 20622874, 29576527, 34610306]

Intercellular roles and location: intracellular, plasma membrane
SIGNOR pathways: NF-KB Canonical
NetPath pathways: Epidermal growth factor receptor (EGFR); Receptor activator of nuclear factor kappa-B ligand (RANKL)